Curated chemical-gene interactions, Comparative Toxicogenomics Database
Organism: Rattus norvegicus

The compound binds to protein:
- Tspo (PMID 12023539)

Interactions in context:
- the compound inhibits the reaction [alpidem binds to TSPO protein] (PMID 12023539)

Compound: SSR180575 (MeSH C456740)
